E2Fs/E2Fs inhibitors (E2Fs/E2F inhibitors)
Signalling relations curated in SPIKE. Organism: Homo sapiens.

Family with members: E2F1, E2F2, E2F3, E2F4, E2F5, E2F6, UBE2F, TFDP3